Organism: Homo sapiens
Source: DisGeNet, disease

Members (6):
CYBA, CYBB, G6PD, NCF1, NCF2, NCF4

Category: Chronic granulomatous disease